Reaction: Gibberellin A4 = gibberellin A7
Not balanced or not checked.
Compounds:
- Gibberellin A4 (MNXM1364183; keggC:C11864), C19H24O5, charge 0, SMILES C=C1C[C@]23C[C@H]1CC[C@H]2[C@@]12CC[C@H](O)[C@](C)(C(=O)O1)[C@H]2[C@@H]3C(=O)O
- gibberellin A7 (MNXM1364249; chebi:32903), C19H22O5, charge 0, SMILES C=C1C[C@]23C[C@H]1CC[C@H]2[C@@]12C=C[C@H](O)[C@](C)(C(=O)O1)[C@H]2[C@@H]3C(=O)O

The same reaction in each source database:
- KEGG: Gibberellin A4 <=> Gibberellin A7
- ModelSEED: Gibberellin A4 = 2 H+ + Gibberellin A7

Names: R06617

Source identifiers: KEGG R06617, ModelSEED rxn04468
MetaNetX MNXR149647
